# Transcriptional regulatory protein PhoP (phoP, b1130, UniProt P23836)

Organism: Escherichia coli K-12 MG1655
General function: transcription, DNA-templated
Specific function: Member of the two-component regulatory system PhoP/PhoQ involved in adaptation to low Mg(2+) environments and the control of acid resistance genes. In low periplasmic Mg(2+), PhoQ phosphorylates PhoP, resulting in the expression of PhoP-activated genes (PAG) and repression of PhoP-repressed genes (PRG). In high periplasmic Mg(2+), PhoQ dephosphorylates phospho-PhoP, resulting in the repression of PAG and may lead to expression of some PRG (By similarity). Mediates magnesium influx to the cytosol by activation of MgtA. Promotes expression of the two-component regulatory system rstA/rstB and transcription of the hemL, mgrB, nagA, slyB, vboR and yrbL genes.

## Pathways
Cationic antimicrobial peptide (CAMP) resistance (eco01503)

## Gene Ontology
Function: cytoplasm; DNA binding; identical protein binding; phosphorelay signal transduction system; regulation of transcription, DNA-templated; transcription, DNA-templated